Operon: yqjF
Organism: Escherichia coli K-12 MG1655
Source: RegulonDB 14.5
Location: 3250562-3250954, forward strand
Promoter sequences: the transcription start is the capital letter

Genes in order:
1. yqjF (b3101): DoxX family protein

Transcription units:
- yqjF; activated by YhaJ, ppGpp. Weak evidence.
